Hemicholinium 3
Mus musculus, Comparative Toxicogenomics Database, MeSH D006426

Hemicholinium 3 binds to protein:
- Slc6a8 (PMID 33007016)

Interactions in context:
- Chlorpyrifos promotes the reaction [Hemicholinium 3 binds to SLC6A8 protein] (PMID 33007016)
